Altered arginine metabolism in sickle cell disease (SCD)
Asthma Management in Sickle Cell Disease. Esteban Gomez, et al. Biomed Res Int. 2013;2013:604140. PMC3842053, F1

Altered arginine metabolism in sickle cell disease (SCD). Dietary glutamine and glutamate serve as a precursor for the de novo production of arginine through the citrulline-arginine pathway. Arginine is synthesized endogenously from citrulline primarily via the intestinal-renal axis []. Arginase and nitric oxide synthase (NOS) compete for arginine, their common substrate. Asymmetric dimethyl arginine (ADMA) is an arginine analog and NOS inhibitor that is elevated in SCD [–]. In SCD, bioavailability of arginine and nitric oxide (NO) is decreased by several mechanisms linked to hemolysis [, , , ]. The release of erythrocyte arginase during hemolysis increases plasma arginase levels and shifts arginine metabolism towards ornithine production, limiting the amount of substrate available for NO production []. The bioavailability of arginine is further diminished by increased ornithine levels because ornithine and arginine compete for the same transporter system for cellular uptake (cationic amino acid transporter—CAT) [, ]. Despite an increase in NOS, NO bioavailability is low due to low substrate availability [], NO scavenging by cell-free hemoglobin released during hemolysis [], and through reactions with free radicals such as superoxide and other reactive NO species [–]. Superoxide is elevated in SCD due to low superoxide dismutase activity [, ], high xanthine oxidase activity [], and potentially as a result of uncoupled NOS [, ] in an environment of low arginine and/or tetrahydrobiopterin concentration or insufficient NADPH. Superoxide will react with NO to form reactive nitric oxide species (RNOS) including peroxynitrite [], which can contribute further to cell damage and cell death. Endothelial dysfunction resulting from NO depletion and increased levels of the downstream products of ornithine metabolism (polyamines and proline) likely contributes to the pathogenesis of lung injury, pulmonary hypertension, and asthma in SCD. This model has implications for all hemolytic processes. This new disease paradigm is now recognized as an important mechanism in the pathophysiology of SCD. Reproduced/modified with permission from the American Society of Hematology [].
